MNXR100689: Transport of 5(S)-HPETE, Diffusion

Reaction: (5S)-hydroperoxy-(6E,8Z,11Z,14Z)-eicosatetraenoate [side 1] = (5S)-hydroperoxy-(6E,8Z,11Z,14Z)-eicosatetraenoate [side 2]
Mass and charge balanced. Transport between compartments.

The same reaction in each source database:
- BiGG 5HPETtd (Transport of 5(S)-HPETE, Diffusion): 5-Hydroperoxy-6-trans-8,11,14-cis-eicosatetraenoate [extracellular] = 5-Hydroperoxy-6-trans-8,11,14-cis-eicosatetraenoate [cytosol]
- BiGG DM_5HPET_r (Demand for 5(S)-HPETE): 5-Hydroperoxy-6-trans-8,11,14-cis-eicosatetraenoate [model boundary] = 5-Hydroperoxy-6-trans-8,11,14-cis-eicosatetraenoate [endoplasmic reticulum]
- BiGG EX_5HPET_e (Exchange of 5(S)-HPETE): 5-Hydroperoxy-6-trans-8,11,14-cis-eicosatetraenoate [model boundary] = 5-Hydroperoxy-6-trans-8,11,14-cis-eicosatetraenoate [extracellular]
- BiGG HMR_0962 (HMR 0962): 5-Hydroperoxy-6-trans-8,11,14-cis-eicosatetraenoate [mitochondrion] = 5-Hydroperoxy-6-trans-8,11,14-cis-eicosatetraenoate [cytosol]
- BiGG HPETFABP1tc (Transport of 5-HPETE into the enterocytes): 2 5-Hydroperoxy-6-trans-8,11,14-cis-eicosatetraenoate [endoplasmic reticulum] = 2 5-Hydroperoxy-6-trans-8,11,14-cis-eicosatetraenoate [cytosol]
- BiGG SK_5HPET_c (Sink for 5(S)-HPETE): 5-Hydroperoxy-6-trans-8,11,14-cis-eicosatetraenoate [model boundary] = 5-Hydroperoxy-6-trans-8,11,14-cis-eicosatetraenoate [cytosol]
- VMH 5HPETtd: 5(S)-HPETE(1-) [cytosol] => 5(S)-HPETE(1-) [extracellular]
- VMH HMR_0962: 5(S)-HPETE(1-) [cytosol] => 5(S)-HPETE(1-) [mitochondrion]
- VMH HPETFABP1tc: 2 5(S)-HPETE(1-) [cytosol] => 2 5(S)-HPETE(1-) [endoplasmic reticulum]
